HSPA5: innate immunity interactions
Curated in InnateDB. Organism: Homo sapiens.

ADRB2 interacts with HSPA5 (physical association). coimmunoprecipitation, epithelial cell, embryonic kidney cell line, PMID 23798571; affinity chromatography technology, PMID 23798571
Complex of 3 interactors (physical association). anti bait coimmunoprecipitation, prostate cancer cell line, PMID 15908432
IL7R interacts with HSPA5 (physical association). anti bait coimmunoprecipitation, CD4-positive helper T cell, PMID 20167604
Ubiquitination reaction involving HSPA5 and UBB (ubiquitination reaction). ubiquitinase assay, T cell, T-lymphocyte cell line, PMID 24816145